Organism: Homo sapiens
Source: CollecTRI2
Regulator class: other regulator or complex
Content: signed links from curated resources and from text mining of abstracts (ExTRI2); counts in brackets are statements of an increase or a decrease

Activated targets (4):
- COMT (catechol-O-methyltransferase): SIGNOR (2 up, 0 down); PMID 17612537
- INSR (insulin receptor): GOA; PMID 25403480
- LPL (lipoprotein lipase): SIGNOR (2 up, 0 down); PMID 21966368
- PPARG (peroxisome proliferator activated receptor gamma): SIGNOR (2 up, 0 down); PMID 11279134

Repressed targets (1):
- HNRNPK (heterogeneous nuclear ribonucleoprotein K): GOA; PMID 31501273

Regulator: INS (insulin)
